MNXR113997: citrate:L-glutamate ligase (ADP-forming)

Reaction: citrate + ATP + L-glutamate = H(+) + ADP + beta-citrylglutamate + phosphate
Mass and charge balanced.
Compounds:
- citrate (MNXM1107752; chebi:16947), C6H5O7, charge -3, SMILES O=C([O-])CC(O)(CC(=O)[O-])C(=O)[O-]
- ATP (MNXM3; chebi:30616), C10H12N5O13P3, charge -4, SMILES NC1=NC=NC2=C1N=CN2[C@@H]1O[C@H](COP(=O)([O-])OP(=O)([O-])OP(=O)([O-])[O-])[C@@H](O)[C@H]1O
- L-glutamate (MNXM741173; chebi:29985), C5H8NO4, charge -1, SMILES [NH3+][C@@H](CCC(=O)[O-])C(=O)[O-]
- H(+) (MNXM1; mnx:PROTON), H, charge 1, SMILES [H+]
- ADP (MNXM40333; chebi:456216), C10H12N5O10P2, charge -3, SMILES NC1=NC=NC2=C1N=CN2[C@@H]1O[C@H](COP(=O)([O-])OP(=O)([O-])[O-])[C@@H](O)[C@H]1O
- beta-citrylglutamate (MNXM736093; chebi:76942), C11H11NO10, charge -4, SMILES O=C([O-])CC[C@H](NC(=O)C(O)(CC(=O)[O-])CC(=O)[O-])C(=O)[O-]
- phosphate (MNXM9; chebi:43474), HO4P, charge -2, SMILES [H]OP(=O)([O-])[O-]
EC numbers: 6.3.1.17 (beta-citrylglutamate synthase)

The same reaction in each source database:
- KEGG R10677 (citrate:L-glutamate ligase (ADP-forming)): ATP + Citrate + L-Glutamate <=> ADP + Orthophosphate + beta-Citryl-L-glutamate
- MetaCyc RXN-15266: ATP + citrate + L-glutamate => ADP + phosphate + beta-citryl-L-glutamate + H+
- Rhea 40043: citrate + L-glutamate + ATP = beta-citrylglutamate + ADP + phosphate + H(+)
- ModelSEED rxn40419 (citrate:L-glutamate ligase (ADP-forming)): ATP + L-Glutamate + Citrate = ADP + Phosphate + H+ + beta-Citryl-L-glutamate
